Organism: Homo sapiens

Regulation collected from pathway and interaction resources:
1. Binding partners, no direction known: DNM1 [CA1, Cui2007, Wang; PMID 11309416]; PCLO [CA1, Cui2007, Wang; PMID 12654920]

Intercellular roles and location: extracellular, intracellular, ion channel, plasma membrane, secreted, tight junction, transporter

Target: AOC1
Identifier: P19801
Protein name: Diamine oxidase [copper-containing]